Text mining of the figure suggests these Homo sapiens genes: DDB1, COP1, DET1, BIN2

Caption: PIFs are the key regulators of skotomorphogenesis. Left panel: during development in the dark, PHYTOCHROME INTERACTING FACTORs (PIFs) act with COP1-SPA complex (CUL4-DDB1-COP1-SPA) and CDD complex (CUL4-DDB1-COP10-DET1) to inhibit the activity of different transcription factors related to chloroplast biogenesis, like HY5, HYH, HFR1 and GLK2. The COP1-SPA complex also acts to stabilize PIFs by inactivating BIN2. The PIFs induce the expression of the genes related to different phytohormone signaling pathways. Right panel: soon after illumination, the cotyledons open and light perception triggers the activation of different photoreceptors. Light-activated cryptochromes (Cry) and phytochromes (from inactive Pr to the active form pfr) interact and/or induce the degradation of the PIFs in photobodies. Moreover, after being activated by the blue light, cryptochromes interfere with the COP1 complexes. All these events release and enhance the activity of different transcription factors like HY5 and GLKs, resulting in the expression of chloroplast biogenesis and function genes.
Paper: Role of plastids and mitochondria in the early development of seedlings in dark growth conditions. Salek Ahmed Sajib, et al. Front Plant Sci. 2023;14(10):1272822. PMC10570830, F2
Pathway figure: PIFs are the key regulators of skotomorphogenesis
